EC 2.8.4.3: tRNA-2-methylthio-N(6)-dimethylallyladenosine synthase (part 1 of 2)

Reaction catalysed:
- N(6)-dimethylallyladenosine(37) in tRNA + (sulfur carrier)-SH + AH2 + 2 S-adenosyl-L-methionine = 2-methylsulfanyl-N(6)-dimethylallyladenosine(37) in tRNA + (sulfur carrier)-H + 5'-deoxyadenosine + L-methionine + A + S-adenosyl-L-homocysteine + 2 H(+)
Other names: 2-methylthio-N-6-isopentenyl adenosine synthase; tRNA-i6A37 methylthiotransferase
Comments:
- This bacterial enzyme binds two [4Fe-4S] clusters as well as the transferred sulfur.
- The enzyme is a member of the superfamily of S-adenosyl-L-methionine-dependent radical (radical AdoMet) enzymes.
- The sulfur donor is believed to be one of the [4Fe-4S] clusters, which is sacrificed in the process, so that in vitro the reaction is a single turnover.
- The identity of the electron donor is not known.
Class: Transferases (EC 2.-.-.-) > Transferring sulfur-containing groups (EC 2.8.-.-) > Transferring alkylthio groups (EC 2.8.4.-)
Rhea reactions: N(6)-dimethylallyladenosine(37) in tRNA + (sulfur carrier)-SH + AH2 + 2 S-adenosyl-L-methionine = 2-methylsulfanyl-N(6)-dimethylallyladenosine(37) in tRNA + (sulfur carrier)-H + 5'-deoxyadenosine + L-methionine + A + S-adenosyl-L-homocysteine + 2 H(+) (RHEA:37067)
Cofactors recorded on its proteins: [4Fe-4S] cluster (613)

Swiss-Prot proteins (613 in 612 organisms):
- Acaryochloris marina (strain MBIC 11017): miaB (B0C0E2)
- Acetivibrio thermocellus (strain ATCC 27405 / DSM 1237 / JCM 9322 / NBRC 103400 / NCIMB 10682 / NRRL B-4536 / VPI 7372) (Clostridium thermocellum): miaB (A3DDI9)
- Acidiphilium cryptum (strain JF-5): miaB (A5FY82)
- Acidithiobacillus ferrooxidans (strain ATCC 23270 / DSM 14882 / CIP 104768 / NCIMB 8455) (Ferrobacillus ferrooxidans (strain ATCC 23270)): miaB (B7J5B2)
- Acidithiobacillus ferrooxidans (strain ATCC 53993 / BNL-5-31) (Leptospirillum ferrooxidans (ATCC 53993)): miaB (B5ENG4)
- Acidothermus cellulolyticus (strain ATCC 43068 / DSM 8971 / 11B): miaB (A0LV00)
- Acidovorax sp. (strain JS42): miaB (A1WBW2)
- Acinetobacter baumannii (strain AB0057): miaB (B7I9D5)
- Acinetobacter baumannii (strain AB307-0294): miaB (B7GW55)
- Acinetobacter baumannii (strain ACICU): miaB (B2HZ55)
- Acinetobacter baumannii (strain AYE): miaB (B0V6R4)
- Acinetobacter baumannii (strain SDF): miaB (B0VQX2)
- Acinetobacter baylyi (strain ATCC 33305 / BD413 / ADP1): miaB (Q6F7W8)
- Actinobacillus pleuropneumoniae serotype 3 (strain JL03): miaB (B0BQR0)
- Actinobacillus pleuropneumoniae serotype 5b (strain L20): miaB (A3N1X3)
- Actinobacillus pleuropneumoniae serotype 7 (strain AP76): miaB (B3GYA4)
- Actinobacillus succinogenes (strain ATCC 55618 / DSM 22257 / CCUG 43843 / 130Z): miaB (A6VQQ3)
- Aeromonas hydrophila subsp. hydrophila (strain ATCC 7966 / DSM 30187 / BCRC 13018 / CCUG 14551 / JCM 1027 / KCTC 2358 / NCIMB 9240 / NCTC 8049): miaB (A0KN81)
- Aeromonas salmonicida (strain A449): miaB (A4SJX4)
- Afipia carboxidovorans (strain ATCC 49405 / DSM 1227 / KCTC 32145 / OM5) (Oligotropha carboxidovorans): miaB (B6JCT6)
- Agrobacterium fabrum (strain C58 / ATCC 33970) (Agrobacterium tumefaciens (strain C58)): miaB (Q7D1M2)
- Akkermansia muciniphila (strain ATCC BAA-835 / DSM 22959 / JCM 33894 / BCRC 81048 / CCUG 64013 / CIP 107961 / Muc): miaB (B2UQE7)
- Albidiferax ferrireducens (strain ATCC BAA-621 / DSM 15236 / T118) (Rhodoferax ferrireducens): miaB (Q21T29)
- Alcanivorax borkumensis (strain ATCC 700651 / DSM 11573 / NCIMB 13689 / SK2): miaB (Q0VN66)
- Aliarcobacter butzleri (strain RM4018) (Arcobacter butzleri): miaB (A8ERE9)
- Aliivibrio fischeri (strain ATCC 700601 / ES114) (Vibrio fischeri): miaB (Q5E6U2)
- Aliivibrio fischeri (strain MJ11) (Vibrio fischeri): miaB (B5FBL3)
- Aliivibrio salmonicida (strain LFI1238) (Vibrio salmonicida (strain LFI1238)): miaB (B6EIN8)
- Alkalilimnicola ehrlichii (strain ATCC BAA-1101 / DSM 17681 / MLHE-1): miaB (Q0ABN9)
- Alkaliphilus metalliredigens (strain QYMF): miaB (A6TR80)
- Alkaliphilus oremlandii (strain OhILAs) (Clostridium oremlandii (strain OhILAs)): miaB (A8MFD5)
- Alteromonas mediterranea (strain DSM 17117 / CIP 110805 / LMG 28347 / Deep ecotype): miaB (B4S0R8)
- Amoebophilus asiaticus (strain 5a2): miaB (B3ES11)
- Anaeromyxobacter dehalogenans (strain 2CP-C): miaB (Q2IKE9)
- Anaeromyxobacter sp. (strain Fw109-5): miaB (A7HAH8)
- Anaeromyxobacter sp. (strain K): miaB (B4UK35)
- Anaplasma marginale (strain St. Maries): miaB (Q5PB69)
- Anaplasma phagocytophilum (strain HZ): miaB (Q2GJJ5)
- Anoxybacillus flavithermus (strain DSM 21510 / WK1): miaB (B7GJM6)
- Aquifex aeolicus (strain VF5): miaB (O66638)
- Aromatoleum aromaticum (strain DSM 19018 / LMG 30748 / EbN1) (Azoarcus sp. (strain EbN1)): miaB (Q5P760)
- Arthrobacter sp. (strain FB24): miaB (A0JUY6)
- Azoarcus olearius: miaB (A1K3J0)
- Azobacteroides pseudotrichonymphae genomovar. CFP2: miaB (B6YRD1)
- Azorhizobium caulinodans (strain ATCC 43989 / DSM 5975 / JCM 20966 / LMG 6465 / NBRC 14845 / NCIMB 13405 / ORS 571): miaB (A8IG00)
- Bacillus anthracis: miaB (Q81WR0)
- Bacillus cereus (strain AH187): miaB (B7HLA6)
- Bacillus cereus (strain AH820): miaB (B7JJ50)
- Bacillus cereus (strain ATCC 10987 / NRS 248): miaB (Q732V4)
- Bacillus cereus (strain ATCC 14579 / DSM 31 / CCUG 7414 / JCM 2152 / NBRC 15305 / NCIMB 9373 / NCTC 2599 / NRRL B-3711): miaB (Q812Y0)
- Bacillus cereus (strain B4264): miaB (B7HDP7)
- Bacillus cereus (strain G9842): miaB (B7ITM4)
- Bacillus cereus (strain ZK / E33L): miaB (Q636Q4)
- Bacillus cytotoxicus (strain DSM 22905 / CIP 110041 / 391-98 / NVH 391-98): miaB (A7GRA2)
- Bacillus licheniformis (strain ATCC 14580 / DSM 13 / JCM 2505 / CCUG 7422 / NBRC 12200 / NCIMB 9375 / NCTC 10341 / NRRL NRS-1264 / Gibson 46): miaB (Q65JE5)
- Bacillus mycoides (strain KBAB4) (Bacillus weihenstephanensis): miaB (A9VS16)
- Bacillus pumilus (strain SAFR-032): miaB (A8FDH0)
- Bacillus subtilis (strain 168): miaB (O31778)
- Bacillus thuringiensis (strain Al Hakam): miaB (A0RHE4)
- Bacillus thuringiensis subsp. konkukian (strain 97-27): miaB (Q6HF43)
- Bacillus velezensis (strain DSM 23117 / BGSC 10A6 / LMG 26770 / FZB42) (Bacillus amyloliquefaciens subsp. plantarum): miaB (A7Z4X2)
- Bacteroides fragilis (strain ATCC 25285 / DSM 2151 / CCUG 4856 / JCM 11019 / LMG 10263 / NCTC 9343 / Onslow / VPI 2553 / EN-2): miaB (Q5LJ70)
- Bacteroides fragilis (strain YCH46): miaB (Q650P7)
- Bacteroides thetaiotaomicron (strain ATCC 29148 / DSM 2079 / JCM 5827 / CCUG 10774 / NCTC 10582 / VPI-5482 / E50): miaB (Q8A2W0)
- Bartonella bacilliformis (strain ATCC 35685 / KC583 / Herrer 020/F12,63): miaB (A1UU39)
- Bartonella henselae (strain ATCC 49882 / DSM 28221 / CCUG 30454 / Houston 1) (Rochalimaea henselae): miaB (Q6G4V6)
- Bartonella quintana (strain Toulouse) (Rochalimaea quintana): miaB (Q6G0N1)
- Bartonella tribocorum (strain DSM 28219 / CCUG 45778 / CIP 105476 / IBS 506): miaB (A9IMW7)
- Baumannia cicadellinicola subsp. Homalodisca coagulata: miaB (Q1LU21)
- Bdellovibrio bacteriovorus (strain ATCC 15356 / DSM 50701 / NCIMB 9529 / HD100): miaB (Q6MLC6)
- Beijerinckia indica subsp. indica (strain ATCC 9039 / DSM 1715 / NCIMB 8712): miaB (B2IIK5)
- Bifidobacterium adolescentis (strain ATCC 15703 / DSM 20083 / NCTC 11814 / E194a): miaB (A1A280)
- Bifidobacterium longum (strain DJO10A): miaB (B3DQX6)
- Bifidobacterium longum (strain NCC 2705): miaB (Q8G4H4)
- Bifidobacterium longum subsp. infantis (strain ATCC 15697 / DSM 20088 / JCM 1222 / NCTC 11817 / S12): miaB (B7GQG0)
- Bordetella avium (strain 197N): miaB (Q2KWE0)
- Bordetella bronchiseptica (strain ATCC BAA-588 / NCTC 13252 / RB50) (Alcaligenes bronchisepticus): miaB (Q7WMN3)
- Bordetella parapertussis (strain 12822 / ATCC BAA-587 / NCTC 13253): miaB (Q7WB66)
- Bordetella pertussis (strain Tohama I / ATCC BAA-589 / NCTC 13251): miaB (Q7VZ86)
- Bordetella petrii (strain ATCC BAA-461 / DSM 12804 / CCUG 43448 / CIP 107267 / Se-1111R): miaB (A9HZZ2)
- Bradyrhizobium diazoefficiens (strain JCM 10833 / BCRC 13528 / IAM 13628 / NBRC 14792 / USDA 110): miaB (Q89W97)
- Bradyrhizobium sp. (strain BTAi1 / ATCC BAA-1182): miaB (A5E855)
- Bradyrhizobium sp. (strain ORS 278): miaB (A4YJD7)
- Brucella abortus (strain 2308): miaB (Q2YQS8)
- Brucella abortus (strain S19): miaB (B2S9E5)
- Brucella abortus biovar 1 (strain 9-941): miaB (Q57AB1)
- Brucella anthropi (strain ATCC 49188 / DSM 6882 / CCUG 24695 / JCM 21032 / LMG 3331 / NBRC 15819 / NCTC 12168 / Alc 37) (Ochrobactrum anthropi): miaB (A6WWX6)
- Brucella canis (strain ATCC 23365 / NCTC 10854 / RM-666): miaB (A9M9Y3)
- Brucella melitensis biotype 1 (strain ATCC 23456 / CCUG 17765 / NCTC 10094 / 16M): miaB (Q8YEA2)
- Brucella ovis (strain ATCC 25840 / 63/290 / NCTC 10512): miaB (A5VTA1)
- Brucella suis (strain ATCC 23445 / NCTC 10510): miaB (B0CK00)
- Brucella suis biovar 1 (strain 1330): miaB (Q8FXU4)
- Buchnera aphidicola subsp. Acyrthosiphon pisum (strain APS) (Acyrthosiphon pisum symbiotic bacterium): miaB (P57516)
- Buchnera aphidicola subsp. Baizongia pistaciae (strain Bp): miaB (Q89AC2)
- Buchnera aphidicola subsp. Cinara cedri (strain Cc): miaB (Q057G5)
- Buchnera aphidicola subsp. Schizaphis graminum (strain Sg): miaB (Q8K9C2)
- Burkholderia ambifaria (strain ATCC BAA-244 / DSM 16087 / CCUG 44356 / LMG 19182 / AMMD) (Burkholderia cepacia (strain AMMD)): miaB (Q0BC21)
- Burkholderia ambifaria (strain MC40-6): miaB (B1YWB9)
- Burkholderia cenocepacia (strain ATCC BAA-245 / DSM 16553 / LMG 16656 / NCTC 13227 / J2315 / CF5610) (Burkholderia cepacia (strain J2315)): miaB (B4EBG2)
- Burkholderia cenocepacia (strain HI2424): miaB (A0KAB6)
- Burkholderia lata (strain ATCC 17760 / DSM 23089 / LMG 22485 / NCIMB 9086 / R18194 / 383): miaB (Q39D51)
- Burkholderia mallei (strain ATCC 23344): miaB (Q62MK8)
- Burkholderia mallei (strain NCTC 10229): miaB (A2S8Q1)
- Burkholderia mallei (strain NCTC 10247): miaB (A3MNX8)
- Burkholderia mallei (strain SAVP1): miaB (A1V713)
- Burkholderia multivorans (strain ATCC 17616 / 249): miaB (A9AFF8)
- Burkholderia orbicola (strain AU 1054): miaB (Q1BTS3)
- Burkholderia orbicola (strain MC0-3): miaB (B1JY57)
- Burkholderia pseudomallei (strain 1106a): miaB (A3NRN5)
- Burkholderia pseudomallei (strain 1710b): miaB (Q3JVV1)
- Burkholderia pseudomallei (strain 668): miaB (A3N5Z1)
- Burkholderia pseudomallei (strain K96243): miaB (Q63X63)
- Burkholderia thailandensis (strain ATCC 700388 / DSM 13276 / CCUG 48851 / CIP 106301 / E264): miaB (Q2T101)
- Burkholderia vietnamiensis (strain G4 / LMG 22486) (Burkholderia cepacia (strain R1808)): miaB (A4JHN3)
- Caldanaerobacter subterraneus subsp. tengcongensis (strain DSM 15242 / JCM 11007 / NBRC 100824 / MB4) (Thermoanaerobacter tengcongensis): miaB (Q8RA72)
- Caldicellulosiruptor saccharolyticus (strain ATCC 43494 / DSM 8903 / Tp8T 6331): miaB (A4XL48)
- Campylobacter concisus (strain 13826): miaB (A7ZE07)
- Campylobacter curvus (strain 525.92): miaB (A7GZE1)
- Campylobacter fetus subsp. fetus (strain 82-40): miaB (A0RQN5)
- Campylobacter hominis (strain ATCC BAA-381 / DSM 21671 / CCUG 45161 / LMG 19568 / NCTC 13146 / CH001A): miaB (A7I0Q3)
- Campylobacter jejuni (strain RM1221): miaB (Q5HW09)
- Campylobacter jejuni subsp. doylei (strain ATCC BAA-1458 / RM4099 / 269.97): miaB (A7H4S5)
- Campylobacter jejuni subsp. jejuni serotype O:2 (strain ATCC 700819 / NCTC 11168): miaB (Q0PB55)
- Campylobacter jejuni subsp. jejuni serotype O:23/36 (strain 81-176): miaB (A1VYH4)
- Campylobacter jejuni subsp. jejuni serotype O:6 (strain 81116 / NCTC 11828): miaB (A8FKP3)
- Carboxydothermus hydrogenoformans (strain ATCC BAA-161 / DSM 6008 / Z-2901): miaB (Q3ACA4)
- Caulobacter sp. (strain K31): miaB (B0T155)
- Cellvibrio japonicus (strain Ueda107) (Pseudomonas fluorescens subsp. cellulosa): miaB (B3PER6)
- Cereibacter sphaeroides (strain ATCC 17023 / DSM 158 / JCM 6121 / CCUG 31486 / LMG 2827 / NBRC 12203 / NCIMB 8253 / ATH 2.4.1.) (Rhodobacter sphaeroides): miaB (Q3IW81)
- Cereibacter sphaeroides (strain ATCC 17025 / ATH 2.4.3) (Rhodobacter sphaeroides): miaB (A4WZB3)
- Cereibacter sphaeroides (strain ATCC 17029 / ATH 2.4.9) (Rhodobacter sphaeroides): miaB (A3PPW5)
- Chelativorans sp. (strain BNC1): miaB (Q11BD9)
- Chlorobaculum parvum (strain DSM 263 / NCIMB 8327) (Chlorobium vibrioforme subsp. thiosulfatophilum): miaB (B3QR49)
- Chlorobaculum tepidum (strain ATCC 49652 / DSM 12025 / NBRC 103806 / TLS) (Chlorobium tepidum): miaB (Q8KB05)
- Chlorobium chlorochromatii (strain CaD3): miaB (Q3AU39)
- Chlorobium limicola (strain DSM 245 / NBRC 103803 / 6330): miaB (B3EGT4)
- Chlorobium luteolum (strain DSM 273 / BCRC 81028 / 2530) (Pelodictyon luteolum): miaB (Q3B6A6)
- Chlorobium phaeobacteroides (strain BS1): miaB (B3ENP4)
- Chlorobium phaeobacteroides (strain DSM 266 / SMG 266 / 2430): miaB (A1BIX2)
- Chlorobium phaeovibrioides (strain DSM 265 / 1930) (Prosthecochloris vibrioformis (strain DSM 265)): miaB (A4SCW6)
- Chloroflexus aurantiacus (strain ATCC 29366 / DSM 635 / J-10-fl): miaB (A9WHB1)
- Chloroherpeton thalassium (strain ATCC 35110 / GB-78): miaB (B3QVA0)
- Christiangramia forsetii (strain DSM 17595 / CGMCC 1.15422 / KT0803) (Gramella forsetii): miaB (A0M7D3)
- Chromobacterium violaceum (strain ATCC 12472 / DSM 30191 / JCM 1249 / CCUG 213 / NBRC 12614 / NCIMB 9131 / NCTC 9757 / MK): miaB (Q7NQI8)
- Chromohalobacter israelensis (strain ATCC BAA-138 / DSM 3043 / CIP 106854 / NCIMB 13768 / 1H11) (Chromohalobacter salexigens): miaB (Q1QV24)
- Citrifermentans bemidjiense (strain ATCC BAA-1014 / DSM 16622 / JCM 12645 / Bem) (Geobacter bemidjiensis): miaB (B5EE49)
- Citrobacter koseri (strain ATCC BAA-895 / CDC 4225-83 / SGSC4696): miaB (A8AJE9)
- Clavibacter michiganensis subsp. michiganensis (strain NCPPB 382): miaB (A5CSL5)
- Clavibacter sepedonicus (Clavibacter michiganensis subsp. sepedonicus): miaB (B0RGZ1)
- Clostridioides difficile (strain 630) (Peptoclostridium difficile): miaB (Q187U6)
- Clostridium acetobutylicum (strain ATCC 824 / DSM 792 / JCM 1419 / IAM 19013 / LMG 5710 / NBRC 13948 / NRRL B-527 / VKM B-1787 / 2291 / W): miaB (Q97I18)
- Clostridium beijerinckii (strain ATCC 51743 / NCIMB 8052) (Clostridium acetobutylicum): miaB (A6LWI1)
- Clostridium botulinum (strain ATCC 19397 / Type A): miaB (A7FUL1)
- Clostridium botulinum (strain Alaska E43 / Type E3): miaB (B2V276)
- Clostridium botulinum (strain Eklund 17B / Type B): miaB (B2TIA8)
- Clostridium botulinum (strain Hall / ATCC 3502 / NCTC 13319 / Type A): miaB (A5I2S3)
- Clostridium botulinum (strain Langeland / NCTC 10281 / Type F): miaB (A7GE46)
- Clostridium botulinum (strain Loch Maree / Type A3): miaB (B1KSA4)
- Clostridium botulinum (strain Okra / Type B1): miaB (B1IM69)
- Clostridium novyi (strain NT): miaB (A0Q0M5)
- Clostridium perfringens (strain 13 / Type A): miaB (Q8XLE9)
- Clostridium perfringens (strain ATCC 13124 / DSM 756 / JCM 1290 / NCIMB 6125 / NCTC 8237 / Type A): miaB (Q0TRE5)
- Clostridium perfringens (strain SM101 / Type A): miaB (Q0STS9)
- Clostridium tetani (strain Massachusetts / E88): miaB (Q895H1)
- Colwellia psychrerythraea (strain 34H / ATCC BAA-681) (Vibrio psychroerythus): miaB (Q47Y80)
- Coprothermobacter proteolyticus (strain ATCC 35245 / DSM 5265 / OCM 4 / BT): miaB (B5Y8R7)
- Corynebacterium diphtheriae (strain ATCC 700971 / NCTC 13129 / Biotype gravis): miaB (Q6NGR0)
- Corynebacterium efficiens (strain DSM 44549 / YS-314 / AJ 12310 / JCM 11189 / NBRC 100395): miaB (Q8FPD5)
- Corynebacterium glutamicum (strain ATCC 13032 / DSM 20300 / JCM 1318 / BCRC 11384 / CCUG 27702 / LMG 3730 / NBRC 12168 / NCIMB 10025 / NRRL B-2784 / 534): miaB (Q8NP67)
- Corynebacterium glutamicum (strain R): miaB (A4QEV7)
- Corynebacterium jeikeium (strain K411): miaB (Q4JV79)
- Corynebacterium urealyticum (strain ATCC 43042 / DSM 7109): miaB (B1VDD8)
- Coxiella burnetii (strain CbuG_Q212) (Coxiella burnetii (strain Q212)): miaB (B6J1A4)
- Coxiella burnetii (strain CbuK_Q154) (Coxiella burnetii (strain Q154)): miaB (B6J853)
- Coxiella burnetii (strain Dugway 5J108-111): miaB (A9KCP2)
- Coxiella burnetii (strain RSA 331 / Henzerling II): miaB (A9NC58)
- Coxiella burnetii (strain RSA 493 / Nine Mile phase I): miaB (Q83DX3)
- Crocosphaera subtropica (strain ATCC 51142 / BH68) (Cyanothece sp. (strain ATCC 51142)): miaB (B1WU96)
- Cronobacter sakazakii (strain ATCC BAA-894) (Enterobacter sakazakii): miaB (A7MQS5)
- Cupriavidus metallidurans (strain ATCC 43123 / DSM 2839 / NBRC 102507 / CH34) (Ralstonia metallidurans): miaB (Q1LR87)
- Cupriavidus necator (strain ATCC 17699 / DSM 428 / KCTC 22496 / NCIMB 10442 / H16 / Stanier 337) (Ralstonia eutropha): miaB (Q0KE93)
- Cupriavidus pinatubonensis (strain JMP 134 / LMG 1197) (Cupriavidus necator (strain JMP 134)): miaB (Q475N7)
- Cupriavidus taiwanensis (strain DSM 17343 / BCRC 17206 / CCUG 44338 / CIP 107171 / LMG 19424 / R1) (Ralstonia taiwanensis (strain LMG 19424)): miaB (B2AHA4)
- Cutibacterium acnes (strain DSM 16379 / KPA171202) (Propionibacterium acnes): miaB (Q6A8Z7)
- Cytophaga hutchinsonii (strain ATCC 33406 / DSM 1761 / CIP 103989 / NBRC 15051 / NCIMB 9469 / D465): miaB (Q11U26)
- Dechloromonas aromatica (strain RCB): miaB (Q47A75)
- Dehalococcoides mccartyi (strain ATCC BAA-2100 / JCM 16839 / KCTC 5957 / BAV1): miaB (A5FPV2)
- Dehalococcoides mccartyi (strain ATCC BAA-2266 / KCTC 15142 / 195) (Dehalococcoides ethenogenes (strain 195)): miaB (Q3Z6Q4)
- Dehalococcoides mccartyi (strain CBDB1): miaB (Q3ZYS0)
- Deinococcus geothermalis (strain DSM 11300 / CIP 105573 / AG-3a): miaB (Q1IYM0)
- Deinococcus radiodurans (strain ATCC 13939 / DSM 20539 / JCM 16871 / CCUG 27074 / LMG 4051 / NBRC 15346 / NCIMB 9279 / VKM B-1422 / R1): miaB (Q9RV79)
- Delftia acidovorans (strain DSM 14801 / SPH-1): miaB (A9BUQ1)
- Desulfitobacterium hafniense (strain Y51): miaB (Q24X58)
- Desulforamulus reducens (strain ATCC BAA-1160 / DSM 100696 / MI-1) (Desulfotomaculum reducens): miaB (A4J5Q8)
- Desulforudis audaxviator (strain MP104C): miaB (B1I241)
- Desulfosudis oleivorans (strain DSM 6200 / JCM 39069 / Hxd3) (Desulfococcus oleovorans): miaB (A8ZVH2)
- Desulfotalea psychrophila (strain LSv54 / DSM 12343): miaB (Q6ALW9)
- Dichelobacter nodosus (strain VCS1703A): miaB (A5EXA7)
- Dictyoglomus thermophilum (strain ATCC 35947 / DSM 3960 / H-6-12): miaB (B5YE40)
- Dinoroseobacter shibae (strain DSM 16493 / NCIMB 14021 / DFL 12): miaB (A8LSE7)
- Ectopseudomonas mendocina (strain ymp) (Pseudomonas mendocina): miaB (A4XYW1)
- Ehrlichia canis (strain Jake): miaB (Q3YSK6)
- Ehrlichia chaffeensis (strain ATCC CRL-10679 / Arkansas): miaB (Q2GG00)
- Ehrlichia ruminantium (strain Gardel): miaB (Q5FHD1)
- Ehrlichia ruminantium (strain Welgevonden): miaB (Q5HBR5)
- Ehrlichia sennetsu (strain ATCC VR-367 / Miyayama) (Neorickettsia sennetsu): miaB (Q2GCU4)
- Endomicrobium trichonymphae: miaB (B1H0D2)
- Enterobacter sp. (strain 638): miaB (A4W838)
- Erwinia tasmaniensis (strain DSM 17950 / CFBP 7177 / CIP 109463 / NCPPB 4357 / Et1/99): miaB (B2VBL4)
- Erythrobacter litoralis (strain HTCC2594): miaB (Q2N950)
- Escherichia coli (strain 55989 / EAEC): miaB (B7L9K8)
- Escherichia coli (strain ATCC 8739 / DSM 1576 / NBRC 3972 / NCIMB 8545 / WDCM 00012 / Crooks): miaB (B1IYE7)
- Escherichia coli (strain K12 / DH10B): miaB (B1X656)
- Escherichia coli (strain K12): miaB (P0AEI1)
- Escherichia coli (strain SE11): miaB (B6HYN0)
- Escherichia coli (strain SMS-3-5 / SECEC): miaB (B1LLB3)
- Escherichia coli (strain UTI89 / UPEC): miaB (Q1REQ5)
- Escherichia coli O139:H28 (strain E24377A / ETEC): miaB (A7ZJ54)
- Escherichia coli O157:H7: miaB (P0AEI3)
- Escherichia coli O157:H7 (strain EC4115 / EHEC): miaB (B5YQL3)
- Escherichia coli O17:K52:H18 (strain UMN026 / ExPEC): miaB (B7N9R6)
- Escherichia coli O1:K1 / APEC: miaB (A1A8S9)
- Escherichia coli O45:K1 (strain S88 / ExPEC): miaB (B7MFS7)
- Escherichia coli O6:H1 (strain CFT073 / ATCC 700928 / UPEC): miaB (P0AEI2)
- Escherichia coli O6:K15:H31 (strain 536 / UPEC): miaB (Q0TK19)
- Escherichia coli O7:K1 (strain IAI39 / ExPEC): miaB (B7NM12)
- Escherichia coli O8 (strain IAI1): miaB (B7M5I8)
- Escherichia coli O81 (strain ED1a): miaB (B7MPH7)
- Escherichia coli O9:H4 (strain HS): miaB (A7ZXT0)
- Escherichia fergusonii (strain ATCC 35469 / DSM 13698 / CCUG 18766 / IAM 14443 / JCM 21226 / LMG 7866 / NBRC 102419 / NCTC 12128 / CDC 0568-73): miaB (B7LKU3)
- Fervidobacterium nodosum (strain ATCC 35602 / DSM 5306 / Rt17-B1): miaB (A7HK86)
- Finegoldia magna (strain ATCC 29328 / DSM 20472 / WAL 2508) (Peptostreptococcus magnus): miaB (B0S1C0)
- Flavobacterium johnsoniae (strain ATCC 17061 / DSM 2064 / JCM 8514 / BCRC 14874 / CCUG 350202 / NBRC 14942 / NCIMB 11054 / UW101) (Cytophaga johnsonae): miaB (A5FIU2)
- Flavobacterium psychrophilum (strain ATCC 49511 / DSM 21280 / CIP 103535 / JIP02/86): miaB (A6H119)
- Francisella philomiragia subsp. philomiragia (strain ATCC 25017 / CCUG 19701 / FSC 153 / O#319-036): miaB (B0TXS4)
- Francisella tularensis subsp. holarctica (strain FTNF002-00 / FTA): miaB (A7NBR0)
- Francisella tularensis subsp. holarctica (strain LVS): miaB (Q2A3U6)
- Francisella tularensis subsp. holarctica (strain OSU18): miaB (Q0BM96)
- Francisella tularensis subsp. mediasiatica (strain FSC147): miaB (B2SG13)
- Francisella tularensis subsp. novicida (strain ATCC 15482 / CCUG 33449 / U112): miaB (A0Q6T5)
- Francisella tularensis subsp. tularensis (strain FSC 198): miaB (Q14IK5)
- Francisella tularensis subsp. tularensis (strain SCHU S4 / Schu 4): miaB (Q5NH53)
- Francisella tularensis subsp. tularensis (strain WY96-3418): miaB (A4IYC1)
- Frankia alni (strain DSM 45986 / CECT 9034 / ACN14a): miaB (Q0RDX2)
- Frankia casuarinae (strain DSM 45818 / CECT 9043 / HFP020203 / CcI3): miaB (Q2J771)
- Fusobacterium nucleatum subsp. nucleatum (strain ATCC 25586 / DSM 15643 / BCRC 10681 / CIP 101130 / JCM 8532 / KCTC 2640 / LMG 13131 / VPI 4355): miaB (Q8RG43)
- Geobacillus kaustophilus (strain HTA426): miaB (Q5L0E8)
- Geobacillus thermodenitrificans (strain NG80-2): miaB (A4IMH7)
- Geobacter metallireducens (strain ATCC 53774 / DSM 7210 / GS-15): miaB (Q39TA3)
- Geobacter sulfurreducens (strain ATCC 51573 / DSM 12127 / PCA): miaB (Q74B44)
- Geotalea uraniireducens (strain Rf4) (Geobacter uraniireducens): miaB (A5G670)
- Gloeobacter violaceus (strain ATCC 29082 / PCC 7421): miaB (Q7NE65)
- Gloeothece citriformis (strain PCC 7424) (Cyanothece sp. (strain PCC 7424)): miaB (B7K993)
- Gluconacetobacter diazotrophicus (strain ATCC 49037 / DSM 5601 / CCUG 37298 / CIP 103539 / LMG 7603 / PAl5): miaB (A9HIM2)
- Gluconobacter oxydans (strain 621H) (Gluconobacter suboxydans): miaB (Q5FPF1)
- Granulibacter bethesdensis (strain ATCC BAA-1260 / CGDNIH1): miaB (Q0BVY6)
- Haemophilus ducreyi (strain 35000HP / ATCC 700724): miaB (Q7VP74)
- Haemophilus influenzae (strain 86-028NP): miaB (Q4QPM5)
- Haemophilus influenzae (strain ATCC 51907 / DSM 11121 / KW20 / Rd): miaB (Q57163)
- Haemophilus influenzae (strain PittEE): miaB (A5UBB9)
- Haemophilus influenzae (strain PittGG): miaB (A5UFJ1)
- Hahella chejuensis (strain KCTC 2396): miaB (Q2SBF4)
- Halalkalibacterium halodurans (strain ATCC BAA-125 / DSM 18197 / FERM 7344 / JCM 9153 / C-125) (Bacillus halodurans): miaB (Q9KAB7)
- Halorhodospira halophila (strain DSM 244 / SL1) (Ectothiorhodospira halophila (strain DSM 244 / SL1)): miaB (A1WVF7)
- Helicobacter acinonychis (strain Sheeba): miaB (Q17YC7)
- Helicobacter hepaticus (strain ATCC 51449 / 3B1): miaB (Q7VGP6)
- Helicobacter pylori (strain ATCC 700392 / 26695) (Campylobacter pylori): miaB (P56131)
- Helicobacter pylori (strain DSM 105292 / G27): miaB (B5ZA35)
- Helicobacter pylori (strain HPAG1): miaB (Q1CUN4)
- Helicobacter pylori (strain J99 / ATCC 700824) (Campylobacter pylori J99): miaB (Q9ZMG6)
- Helicobacter pylori (strain P12): miaB (B6JKJ8)
- Helicobacter pylori (strain Shi470): miaB (B2USA0)
- Herminiimonas arsenicoxydans: miaB (A4G267)
- Herpetosiphon aurantiacus (strain ATCC 23779 / DSM 785 / 114-95): miaB (A9AZY8)
- Histophilus somni (strain 129Pt) (Haemophilus somnus): miaB (Q0I3Z1)
- Histophilus somni (strain 2336) (Haemophilus somnus): miaB (B0UUU9)
- Homo sapiens (Human): CDK5RAP1 (Q96SZ6)
- Hydrogenobaculum sp. (strain Y04AAS1): miaB (B4U8S7)
- Hydrogenovibrio crunogenus (strain DSM 25203 / XCL-2) (Thiomicrospira crunogena): miaB (Q31IF4)
- Hyphomonas neptunium (strain ATCC 15444): miaB (Q0C606)
- Idiomarina loihiensis (strain ATCC BAA-735 / DSM 15497 / L2-TR): miaB (Q5QYC5)
- Jannaschia sp. (strain CCS1): miaB (Q28UJ8)
- Janthinobacterium sp. (strain Marseille) (Minibacterium massiliensis): miaB (A6SV24)
- Karelsulcia muelleri (strain GWSS) (Sulcia muelleri): miaB (A8Z642)
- Kineococcus radiotolerans (strain ATCC BAA-149 / DSM 14245 / SRS30216): miaB (A6W848)
- Klebsiella pneumoniae subsp. pneumoniae (strain ATCC 700721 / MGH 78578): miaB (A6T6B5)
- Klebsiella variicola (strain 342) (Klebsiella pneumoniae): miaB (B5XZQ0)
- Kocuria rhizophila (strain ATCC 9341 / DSM 348 / NBRC 103217 / DC2201): miaB (B2GKH0)
- Koribacter versatilis (strain Ellin345): miaB (Q1IQH5)
- Lachnoclostridium phytofermentans (strain ATCC 700394 / DSM 18823 / ISDg) (Clostridium phytofermentans): miaB (A9KMU9)
- Lawsonia intracellularis (strain PHE/MN1-00): miaB (Q1MQ52)
- Legionella pneumophila (strain Corby): miaB (A5IBH7)
- Legionella pneumophila (strain Lens): miaB (Q5WX12)
- Legionella pneumophila (strain Paris): miaB (Q5X5N2)
- Legionella pneumophila subsp. pneumophila (strain Philadelphia 1 / ATCC 33152 / DSM 7513): miaB (Q5ZVV6)
